Pathway figure: miR-137 Intersection Target Network of Neurological Disease
Paper: Meta gene set enrichment analyses link miR-137-regulated pathways with schizophrenia risk. Carrie Wright, et al. Front Genet. 2015;6:147. PMC4403556, F1
Possible Homo sapiens genes, matched automatically to the figure's text: CDC42, SRC, KIT, SLC12A2, NOTCH1, PTGS2, FOXN3, CACNA1C, TJP1, RB1, CDK2, TARDBP, PTPN5, TFAP2A, MBD2, SERPINA3, HTT, KLF4, GABRA1, NSF, COCH, SGTB, NF1, DUSP5, NAB2, GNAT1

Caption: miR-137 Intersection Target Network of Neurological Disease. Top network derived from a core analysis using Ingenuity Pathway Analysis with the 77 genes of the intersection target list that are associated with Neurological Disease. Predicted targets are indicated in yellow, targets associated with schizophrenia are outlined in light blue and validated targets are indicated in orange.
